Caption: The starch biosynthesis pathway among different organs. The starch biosynthetic pathway in (A) photosynthetic tissues and (B) the endosperm. Abbreviations for enzymes are as follows: red, corresponding to enzymes included in this article, sucrose synthase, Susy; phosphorylase, Pho; UDP-glucose pyrophosphorylase, UGPase; phosphoglucomutase, PGM; fructokinase, FK; ADP-glucose pyrophosphorylase, AGPase; granule-bound starch synthase, GBSS; starch synthase, SS; starch branching enzyme, BE; debranching enzyme, DBE; isoamylase, ISA; cell wall invertase, cwINV; ADP-glucose transporter, BT1; ADP-glucose transporter, AGT
Paper: Research Progress on the Regulatory Mechanism of the Waxy Gene in Rice Starch Synthesis. Fei Chen, et al. Curr Issues Mol Biol. 2025 Sep;47(9). PMC12468651, F2
Pathway figure: Starch biosynthesis pathway among different organs
